Ligand: Clenbuterol
Organism: Homo sapiens

Receptors in cell-cell communication lists:
- ACKR3 (Atypical chemokine receptor 3): listed by MetaLinksDB; metabolite binding; score 276
- ADORA1 (Adenosine receptor A1): listed by MetaLinksDB; metabolite binding; score 276
- ADORA2A (Adenosine receptor A2a): listed by MetaLinksDB; metabolite binding; score 276
- ADORA2B (Adenosine receptor A2b): listed by MetaLinksDB; metabolite binding; score 276
- ADRA1A (Alpha-1A adrenergic receptor): listed by MetaLinksDB; metabolite binding; score 276
- ADRA1B (Alpha-1B adrenergic receptor): listed by MetaLinksDB; metabolite binding; score 276
- ADRA1D (Alpha-1D adrenergic receptor): listed by MetaLinksDB; metabolite binding; score 276
- ADRA2A (Alpha-2A adrenergic receptor): listed by MetaLinksDB; metabolite binding; score 276
- ADRA2C (Alpha-2C adrenergic receptor): listed by MetaLinksDB; metabolite binding; score 276
- ADRB1 (Beta-1 adrenergic receptor): listed by MetaLinksDB; metabolite binding; score 993; metabolite inhibition; metabolite activation
- ADRB2 (Beta-2 adrenergic receptor): listed by MetaLinksDB; metabolite binding; score 998; metabolite inhibition; metabolite activation
- ADRB3 (Beta-3 adrenergic receptor): listed by MetaLinksDB; metabolite binding; score 968; metabolite inhibition; metabolite activation
- AGTR1 (Type-1 angiotensin II receptor): listed by MetaLinksDB; metabolite binding; score 276
- AGTR2 (Type-2 angiotensin II receptor): listed by MetaLinksDB; metabolite binding; score 276
- APLNR (Apelin receptor): listed by MetaLinksDB; metabolite binding; score 276
- AVPR1A (Vasopressin V1a receptor): listed by MetaLinksDB; metabolite binding; score 276
- AVPR1B (Vasopressin V1b receptor): listed by MetaLinksDB; metabolite binding; score 276
- AVPR2 (Vasopressin V2 receptor): listed by MetaLinksDB; metabolite binding; score 276
- BDKRB1 (B1 bradykinin receptor): listed by MetaLinksDB; metabolite binding; score 276
- BRS3 (Bombesin receptor subtype-3): listed by MetaLinksDB; metabolite binding; score 276
- CCKAR (Cholecystokinin receptor type A): listed by MetaLinksDB; metabolite binding; score 276
- CCKBR (Gastrin/cholecystokinin type B receptor): listed by MetaLinksDB; metabolite binding; score 276
- CCR1 (C-C chemokine receptor type 1): listed by MetaLinksDB; metabolite binding; score 276
- CCR3 (C-C chemokine receptor type 3): listed by MetaLinksDB; metabolite binding; score 276
- CCR4 (C-C chemokine receptor type 4): listed by MetaLinksDB; metabolite binding; score 276
- CCR5 (C-C chemokine receptor type 5): listed by MetaLinksDB; metabolite binding; score 276
- CCR9 (C-C chemokine receptor type 9): listed by MetaLinksDB; metabolite binding; score 276
- CNR1 (Cannabinoid receptor 1): listed by MetaLinksDB; metabolite binding; score 276
- CNR2 (Cannabinoid receptor 2): listed by MetaLinksDB; metabolite binding; score 276
- CXCR4 (C-X-C chemokine receptor type 4): listed by MetaLinksDB; metabolite binding; score 276
- CXCR6 (C-X-C chemokine receptor type 6): listed by MetaLinksDB; metabolite binding; score 276
- DRD2 (Dopamine receptor D2): listed by MetaLinksDB; metabolite binding; score 276
- DRD3 (Dopamine receptor D3): listed by MetaLinksDB; metabolite binding; score 276
- DRD4 (Dopamine receptor D4): listed by MetaLinksDB; metabolite binding; score 276
- DRD5 (Dopamine receptor D5): listed by MetaLinksDB; metabolite binding; score 276
- EDNRA (Endothelin-1 receptor): listed by MetaLinksDB; metabolite binding; score 276
- EDNRB (Endothelin receptor type B): listed by MetaLinksDB; metabolite binding; score 276
- FFAR4 (Free fatty acid receptor 4): listed by MetaLinksDB; metabolite binding; score 276
- GALR1 (Galanin receptor type 1): listed by MetaLinksDB; metabolite binding; score 276
- GALR2 (Galanin receptor type 2): listed by MetaLinksDB; metabolite binding; score 276
- GALR3 (Galanin receptor type 3): listed by MetaLinksDB; metabolite binding; score 276
- GHSR (Growth hormone secretagogue receptor type 1): listed by MetaLinksDB; metabolite binding; score 276
- GNRHR (Gonadotropin-releasing hormone receptor): listed by MetaLinksDB; metabolite binding; score 276
- GPR119 (Glucose-dependent insulinotropic receptor): listed by MetaLinksDB; metabolite binding; score 276
- GPR12 (G protein-coupled receptor 12): listed by MetaLinksDB; metabolite binding; score 276
- GPR135 (G protein-coupled receptor 135): listed by MetaLinksDB; metabolite binding; score 276
- GPR139 (Probable G protein-coupled receptor 139): listed by MetaLinksDB; metabolite binding; score 276
- GPR142 (G protein-coupled receptor 142): listed by MetaLinksDB; metabolite binding; score 276
- GPR148 (Probable G protein-coupled receptor 148): listed by MetaLinksDB; metabolite binding; score 276
- GPR150 (Probable G protein-coupled receptor 150): listed by MetaLinksDB; metabolite binding; score 276
- GPR151 (G protein-coupled receptor 151): listed by MetaLinksDB; metabolite binding; score 276
- GPR173 (Probable G protein-coupled receptor 173): listed by MetaLinksDB; metabolite binding; score 276
- GPR176 (G protein-coupled receptor 176): listed by MetaLinksDB; metabolite binding; score 276
- GPR19 (Probable G protein-coupled receptor 19): listed by MetaLinksDB; metabolite binding; score 276
- GPR22 (G protein-coupled receptor 22): listed by MetaLinksDB; metabolite binding; score 276
- GPR26 (G protein-coupled receptor 26): listed by MetaLinksDB; metabolite binding; score 276
- GPR27 (Probable G protein-coupled receptor 27): listed by MetaLinksDB; metabolite binding; score 276
- GPR3 (G protein-coupled receptor 3): listed by MetaLinksDB; metabolite binding; score 276
- GPR37 (Prosaposin receptor GPR37): listed by MetaLinksDB; metabolite binding; score 276
- GPR37L1 (G protein-coupled receptor 37-like 1): listed by MetaLinksDB; metabolite binding; score 276
- GPR39 (G protein-coupled receptor 39): listed by MetaLinksDB; metabolite binding; score 276
- GPR45 (Probable G protein-coupled receptor 45): listed by MetaLinksDB; metabolite binding; score 276
- GPR52 (G protein-coupled receptor 52): listed by MetaLinksDB; metabolite binding; score 276
- GPR6 (G protein-coupled receptor 6): listed by MetaLinksDB; metabolite binding; score 276
- GPR61 (G protein-coupled receptor 61): listed by MetaLinksDB; metabolite binding; score 276
- GPR62 (G protein-coupled receptor 62): listed by MetaLinksDB; metabolite binding; score 276
- GPR63 (Probable G protein-coupled receptor 63): listed by MetaLinksDB; metabolite binding; score 276
- GPR65 (G protein-coupled receptor 65): listed by MetaLinksDB; metabolite binding; score 276
- GPR78 (G protein-coupled receptor 78): listed by MetaLinksDB; metabolite binding; score 276
- GPR83 (G protein-coupled receptor 83): listed by MetaLinksDB; metabolite binding; score 276
- GPR84 (G protein-coupled receptor 84): listed by MetaLinksDB; metabolite binding; score 276
- GPR85 (Probable G protein-coupled receptor 85): listed by MetaLinksDB; metabolite binding; score 276
- GPR88 (G protein-coupled receptor 88): listed by MetaLinksDB; metabolite binding; score 276
- GRPR (Gastrin-releasing peptide receptor): listed by MetaLinksDB; metabolite binding; score 276
- HCRTR1 (Orexin/Hypocretin receptor type 1): listed by MetaLinksDB; metabolite binding; score 276
- HCRTR2 (Orexin receptor type 2): listed by MetaLinksDB; metabolite binding; score 276
- HRH2 (Histamine H2 receptor): listed by MetaLinksDB; metabolite binding; score 276
- HRH3 (Histamine H3 receptor): listed by MetaLinksDB; metabolite binding; score 276
- HRH4 (Histamine H4 receptor): listed by MetaLinksDB; metabolite binding; score 276
- HTR1A (5-hydroxytryptamine receptor 1A): listed by MetaLinksDB; metabolite binding; score 276
- HTR1B (5-hydroxytryptamine receptor 1B): listed by MetaLinksDB; metabolite binding; score 276
- HTR1E (5-hydroxytryptamine receptor 1E): listed by MetaLinksDB; metabolite binding; score 276
- HTR1F (5-hydroxytryptamine receptor 1F): listed by MetaLinksDB; metabolite binding; score 276
- HTR2B (5-hydroxytryptamine receptor 2B): listed by MetaLinksDB; metabolite binding; score 276
- HTR2C (5-hydroxytryptamine receptor 2C): listed by MetaLinksDB; metabolite binding; score 276
- HTR4 (5-hydroxytryptamine receptor 4): listed by MetaLinksDB; metabolite binding; score 276
- HTR5A (5-hydroxytryptamine receptor 5A): listed by MetaLinksDB; metabolite binding; score 276
- HTR6 (5-hydroxytryptamine receptor 6): listed by MetaLinksDB; metabolite binding; score 276
- HTR7 (5-hydroxytryptamine receptor 7): listed by MetaLinksDB; metabolite binding; score 276
- KISS1R (KiSS-1 receptor): listed by MetaLinksDB; metabolite binding; score 276
- LPAR1 (Lysophosphatidic acid receptor 1): listed by MetaLinksDB; metabolite binding; score 276
- LPAR2 (Lysophosphatidic acid receptor 2): listed by MetaLinksDB; metabolite binding; score 276
- LPAR3 (Lysophosphatidic acid receptor 3): listed by MetaLinksDB; metabolite binding; score 276
- LTB4R (Leukotriene B4 receptor 1): listed by MetaLinksDB; metabolite binding; score 276
- LTB4R2 (Leukotriene B4 receptor 2): listed by MetaLinksDB; metabolite binding; score 276
- MC1R (Melanocyte-stimulating hormone receptor): listed by MetaLinksDB; metabolite binding; score 276
- MC2R (Adrenocorticotropic hormone receptor): listed by MetaLinksDB; metabolite binding; score 276
- MC3R (Melanocortin receptor 3): listed by MetaLinksDB; metabolite binding; score 276
- MC4R (Melanocortin receptor 4): listed by MetaLinksDB; metabolite binding; score 276
- MC5R (Melanocortin receptor 5): listed by MetaLinksDB; metabolite binding; score 276
- MCHR1 (Melanin-concentrating hormone receptor 1): listed by MetaLinksDB; metabolite binding; score 276
- MCHR2 (Melanin-concentrating hormone receptor 2): listed by MetaLinksDB; metabolite binding; score 276
- MLNR (Motilin receptor): listed by MetaLinksDB; metabolite binding; score 276
- NMBR (Neuromedin-B receptor): listed by MetaLinksDB; metabolite binding; score 276
- NMUR1 (Neuromedin-U receptor 1): listed by MetaLinksDB; metabolite binding; score 276
- NMUR2 (Neuromedin-U receptor 2): listed by MetaLinksDB; metabolite binding; score 276
- NPBWR2 (Neuropeptides B/W receptor type 2): listed by MetaLinksDB; metabolite binding; score 276
- NPFFR1 (Neuropeptide FF receptor 1): listed by MetaLinksDB; metabolite binding; score 276
- NPFFR2 (Neuropeptide FF receptor 2): listed by MetaLinksDB; metabolite binding; score 276
- NPSR1 (Neuropeptide S receptor): listed by MetaLinksDB; metabolite binding; score 276
- NPY1R (Neuropeptide Y receptor type 1): listed by MetaLinksDB; metabolite binding; score 276
- NPY2R (Neuropeptide Y receptor type 2): listed by MetaLinksDB; metabolite binding; score 276
- NPY4R (Neuropeptide Y receptor type 4): listed by MetaLinksDB; metabolite binding; score 276
- NPY5R (Neuropeptide Y receptor type 5): listed by MetaLinksDB; metabolite binding; score 276
- NTSR1 (Neurotensin receptor type 1): listed by MetaLinksDB; metabolite binding; score 276
- NTSR2 (Neurotensin receptor type 2): listed by MetaLinksDB; metabolite binding; score 276
- OPN1LW (Long-wave-sensitive opsin 1): listed by MetaLinksDB; metabolite binding; score 276
- OPN1SW (Short-wave-sensitive opsin 1): listed by MetaLinksDB; metabolite binding; score 276
- OPN3 (Opsin-3): listed by MetaLinksDB; metabolite binding; score 276
- OPN4 (Melanopsin): listed by MetaLinksDB; metabolite binding; score 276
- OPN5 (Opsin-5): listed by MetaLinksDB; metabolite binding; score 276
- OPRD1 (Delta-type opioid receptor): listed by MetaLinksDB; metabolite binding; score 276
- OPRK1 (Kappa-type opioid receptor): listed by MetaLinksDB; metabolite binding; score 276
- OPRL1 (Nociceptin receptor): listed by MetaLinksDB; metabolite binding; score 276
- OPRM1 (Mu-type opioid receptor): listed by MetaLinksDB; metabolite binding; score 276
- OXTR (Oxytocin receptor): listed by MetaLinksDB; metabolite binding; score 276
- PRLHR (Prolactin-releasing peptide receptor): listed by MetaLinksDB; metabolite binding; score 276
- PROKR1 (Prokineticin receptor 1): listed by MetaLinksDB; metabolite binding; score 276
- PROKR2 (Prokineticin receptor 2): listed by MetaLinksDB; metabolite binding; score 276
- PTGDR (Prostaglandin D2 receptor): listed by MetaLinksDB; metabolite binding; score 276
- PTGER1 (Prostaglandin E2 receptor EP1 subtype): listed by MetaLinksDB; metabolite binding; score 276
- PTGER2 (Prostaglandin E2 receptor EP2 subtype): listed by MetaLinksDB; metabolite binding; score 276
- PTGER3 (Prostaglandin E2 receptor EP3 subtype): listed by MetaLinksDB; metabolite binding; score 276
- PTGER4 (Prostaglandin E2 receptor EP4 subtype): listed by MetaLinksDB; metabolite binding; score 276
- PTGFR (Prostaglandin F2-alpha receptor): listed by MetaLinksDB; metabolite binding; score 276
- PTGIR (Prostacyclin receptor): listed by MetaLinksDB; metabolite binding; score 276
- QRFPR (Pyroglutamylated RF-amide peptide receptor): listed by MetaLinksDB; metabolite binding; score 276
- RHO (Rhodopsin): listed by MetaLinksDB; metabolite binding; score 276
- RXFP3 (Relaxin-3 receptor 1): listed by MetaLinksDB; metabolite binding; score 276
- RXFP4 (Relaxin-3 receptor 2): listed by MetaLinksDB; metabolite binding; score 276
- SSTR1 (Somatostatin receptor type 1): listed by MetaLinksDB; metabolite binding; score 276
- SSTR2 (Somatostatin receptor type 2): listed by MetaLinksDB; metabolite binding; score 276
- SSTR4 (Somatostatin receptor type 4): listed by MetaLinksDB; metabolite binding; score 276
- SSTR5 (Somatostatin receptor type 5): listed by MetaLinksDB; metabolite binding; score 276
- TAAR1 (Trace amine-associated receptor 1): listed by MetaLinksDB; metabolite binding; score 276
- TAAR2 (Trace amine-associated receptor 2): listed by MetaLinksDB; metabolite binding; score 276
- TAAR5 (Trace amine-associated receptor 5): listed by MetaLinksDB; metabolite binding; score 276
- TAAR6 (Trace amine-associated receptor 6): listed by MetaLinksDB; metabolite binding; score 276
- TAAR8 (Trace amine-associated receptor 8): listed by MetaLinksDB; metabolite binding; score 276
- TBXA2R (Thromboxane A2 receptor): listed by MetaLinksDB; metabolite binding; score 276
- TRHR (Thyrotropin-releasing hormone receptor): listed by MetaLinksDB; metabolite binding; score 276
- UTS2R (Urotensin-2 receptor): listed by MetaLinksDB; metabolite binding; score 276